WNK kinases in development and disease
WNK kinases in development and disease. Aylin R. Rodan, et al. Curr Top Dev Biol. 2017;123:1-47. PMC5329892, F3

(A) WNKs phosphorylate the two related Ste20 kinases, SPAK and OSR1, on a T-loop threonine in the active site, which is required for SPAK/OSR1 activation, and on a serine in the PF1 domain in the C-terminus of the protein. SPAK and OSR1 phosphorylate conserved serines and threonines in the sodium-coupled SLC12 chloride cotransporters, NCC, NKCC1 and NKCC2 in mammals, increasing transport activity. Phosphorylation of the potassium-coupled SLC12 chloride cotransporters, KCCs 1–4 in mammals, results in transporter inactivation. (B) Schematic of the nephron showing sites of WNK action. WNK-SPAK/OSR1 signaling positively regulates NKCC2 in the thick ascending limb (TAL) of the loop of Henle, and NCC in the distal convoluted tubule (DCT), promoting sodium chloride reabsorption. Decreased sodium delivery to the K+-secretory principal cell of the aldosterone-sensitive distal nephron (ASDN), where K+ secretion depends on a lumen-negative charge generated by Na+ reabsorption through the epithelial Na channel (ENaC), likely contributes to the hyperkalemia observed in patients with PHAII. WNKs also regulate ENaC and the K+-secretory channels renal outer medullary potassium channel (ROMK) and big potassium channel (BK, also known as maxi-K) (; ). Also pictured are the Na+/K+-ATPase, which generates the driving force for sodium reabsorption in the TAL, DCT and the principal cell of the ASDN; Clc-Kb, a chloride channel allowing basolateral exit of Cl−, and the heterodimeric Kir4.1/5.1 potassium channel, which is important for recycling K+ entering through the Na+/K+-ATPase and setting the basolateral membrane potential. KCC4 could also play a role in basolateral KCl exit (see text). (C) Summary of Wnk1 function in in zebrafish. During angiogenesis, Wnk1 is regulated by Vegfr signaling via Akt phosphorylation and is also a transcriptional target of Vegf signaling. Vgfr2 and PI3K are encoded by the flk1 and pi3kc2α genes, respectively. (D)Drosophila Wnk regulates Wnt signaling and the expression of Awh/ Lhx8 via Fray/OSR1.

Possible Homo sapiens genes, matched automatically to the figure's text: DCT, OSR1, APC, CTNNB1
